1-(11Z,14Z-eicosadienoyl)-2-(9Z,12Z,15Z-octadecadienoyl)-sn-glycero-3-phosphoserine (cpd25239) in ModelSEED biochemistry

formula C44H75NO10P, charge -1, mass 809.0; SMILES CC/C=C\C/C=C\C/C=C\CCCCCCCC(=O)O[C@H](COC(=O)CCCCCCCCC/C=C\C/C=C\CCCCC)COP(=O)([O-])OC[C@H]([NH3+])C(=O)[O-]; InChIKey QVNDUFCXLAYJIL-SDOLKURPSA-M

Synonyms: 1-(11Z,14Z-icosadienoyl)-2-(9Z,12Z,15Z-octadecadienoyl)-sn-glycero-3-phosphoserine; 1-20:2-2-18:3-phosphatidylserine; 20:2-18:3-PS; phosphatidyl-L-serine (1-20:2-2-18:3)

MetaCyc CPD-8402

Formed in:
- H2O [inside] + ATP [inside] + 1-(11Z,14Z-eicosadienoyl)-2-(9Z,12Z,15Z-octadecadienoyl)-sn-glycero-3-phosphoserine [inside] => ADP [inside] + Phosphate [inside] + H+ [inside] + 1-(11Z,14Z-eicosadienoyl)-2-(9Z,12Z,15Z-octadecadienoyl)-sn-glycero-3-phosphoserine [outside] (rxn18330, EC 3.6.3.1)
- L-Serine + 1-(11Z,14Z-eicosadienoyl)-2-(9Z,12Z,15Z-octadecatrienoyl)-sn-glycero-3-phosphoethanolamine <=> Aminoethanol + 1-(11Z,14Z-eicosadienoyl)-2-(9Z,12Z,15Z-octadecadienoyl)-sn-glycero-3-phosphoserine (rxn23691, EC 2.7.8.29)
Consumed in:
- H+ + 1-(11Z,14Z-eicosadienoyl)-2-(9Z,12Z,15Z-octadecadienoyl)-sn-glycero-3-phosphoserine => CO2 + 1-(11Z,14Z-eicosadienoyl)-2-(9Z,12Z,15Z-octadecatrienoyl)-sn-glycero-3-phosphoethanolamine (rxn36974, EC 4.1.1.65)